EC 3.4.22.7: asclepain

Reaction catalysed:
- Specificity similar to that of papain
Comments:
- From the latex of milkweed, Asclepias syriaca.
- It has multiple forms.
- Belongs to peptidase family C1.
Class: Hydrolases (EC 3.-.-.-) > Acting on peptide bonds (peptidases) (EC 3.4.-.-) > Cysteine endopeptidases (EC 3.4.22.-)
